Ankrah2021 - Genome scale metabolic model of Drosophila gut microbe Acetobacter fabarum (BioModels MODEL2002040002): Cofactor and Prosthetic Group Biosynthesis
Organism: Acetobacter fabarum
14 reactions and 14 genes.

1. ISC Cysteine desulfuration, EC 2.8.1.7
   L-Cysteine + IscS sulfur acceptor protein => L-Alanine + IscS with bound sulfur  (cytoplasm)
   Genes: HK20_08020 and HK20_11350 and HK20_11375

2. 5'-deoxyadenosine nuclosidase
   5'-Deoxyadenosine + H2O => 5'-deoxyribose + Adenine  (cytoplasm)
   Genes: HK20_03735

3. Formaldehyde dehydrogenase, EC 1.1.1.284
   hydroxymethylglutathione + NAD+ <=> S-Formylglutathione + H+ + NADH  (cytoplasm)
   Genes: HK20_01780

4. S-Formylglutathione hydralase, EC 3.1.2.12
   S-Formylglutathione + H2O => Formate + Reduced glutathione + H+  (cytoplasm)
   Genes: HK20_08835

5. Molybdenum cofactor synthase
   2 H+ + Molybdate + adenylated molybdopterin => AMP + Cu2+ + H2O + molybdenum cofactor  (cytoplasm)
   Genes: HK20_00915

6. Bis-molybdenum cofactor synthase
   molybdenum cofactor + adenylated molybdopterin => AMP + bis-molybdenum cofactor + Cu2+  (cytoplasm)
   Genes: HK20_00915

7. Molybdopterin synthase sulfurylase
   ATP + H+ + MoaD Protein with carboxylate => MoaD Protein with bound AMP + Diphosphate  (cytoplasm)
   Genes: HK20_09570

8. SUF Cysteine desulfuration, EC 2.8.1.7
   L-Cysteine + SufSE sulfur acceptor complex => L-Alanine + SufSE with bound sulfur  (cytoplasm)
   Genes: HK20_08885 and HK20_11355

9. SUF [2Fe-2S] Synthesis
   ATP + FADH2 + 2 Fe2+ + H2O + SufBCD scaffold complex + 2 SufSE with bound sulfur => ADP + FAD + 7 H+ + Phosphate + SufBCD with bound [2Fe-2S] cluster + 2 SufSE sulfur acceptor complex  (cytoplasm)
   Genes: HK20_11370 and HK20_11365 and HK20_11360 and HK20_08885 and HK20_11355

10. SUF [2Fe-2S] Synthesis II
   ATP + FADH2 + 2 Fe2+ + H2O + SufBCD with bound [2Fe-2S] cluster + 2 SufSE with bound sulfur => ADP + FAD + 7 H+ + Phosphate + SufBCD with two bound [2Fe-2S] clusters + 2 SufSE sulfur acceptor complex  (cytoplasm)
   Genes: HK20_11370 and HK20_11365 and HK20_11360 and HK20_08885 and HK20_11355

11. SUF [4Fe-4S] Reduction
   FADH2 + 2 H+ + SufBCD with two bound [2Fe-2S] clusters => FAD + SufBCD with bound [4Fe-4S] cluster  (cytoplasm)
   Genes: HK20_11370 and HK20_11365 and HK20_11360

12. SUF [4Fe-4S] Transfer
   4 H+ + SufBCD with bound [4Fe-4S] cluster => [4Fe-4S] iron-sulfur cluster + SufBCD scaffold complex  (cytoplasm)
   Genes: HK20_11340 and HK20_11370 and HK20_11365 and HK20_11360

13. SUF [2Fe-2S] regeneration
   [2Fe-1S] desulfurated iron-sulfur cluster + ATP + H2O + SufBCD scaffold complex + SufSE with bound sulfur => ADP + 5 H+ + Phosphate + SufBCD with bound [2Fe-2S] cluster + SufSE sulfur acceptor complex  (cytoplasm)
   Genes: HK20_11370 and HK20_11365 and HK20_11360 and HK20_08885 and HK20_11355

14. SUF [2Fe-2S] Transfer
   4 H+ + SufBCD with bound [2Fe-2S] cluster => [2Fe-2S] iron-sulfur cluster + SufBCD scaffold complex  (cytoplasm)
   Genes: HK20_11340 and HK20_11370 and HK20_11365 and HK20_11360